Glycolysis in Danio rerio (Zebrafish) (Brachydanio rerio)

Class: Carbohydrate degradation

Sub-pathway: D-glyceraldehyde 3-phosphate and glycerone phosphate from D-glucose
Step 4 of 4: Fructose-bisphosphate aldolase B, gene aldob, UniProt Q8JH71, EC 4.1.2.13
  beta-D-fructose 1,6-bisphosphate <=> D-glyceraldehyde 3-phosphate + dihydroxyacetone phosphate [RHEA:14729]
  Location: Cytoplasm, cytoskeleton, microtubule organizing center, centrosome, centriolar satellite
  Function: Catalyzes the aldol cleavage of fructose 1,6-biphosphate to form two triosephosphates dihydroxyacetone phosphate and D-glyceraldehyde 3-phosphate in glycolysis as well as the reverse stereospecific aldol addition reaction in gluconeogenesis.
Step 4 of 4: Fructose-bisphosphate aldolase C-A, gene aldoca, UniProt Q4KMC8, EC 4.1.2.13
  beta-D-fructose 1,6-bisphosphate <=> D-glyceraldehyde 3-phosphate + dihydroxyacetone phosphate [RHEA:14729]
  Evidence for the pathway: curator inference
Step 4 of 4: Fructose-bisphosphate aldolase C-B, gene aldocb, UniProt Q8JH70, EC 4.1.2.13
  beta-D-fructose 1,6-bisphosphate <=> D-glyceraldehyde 3-phosphate + dihydroxyacetone phosphate [RHEA:14729]
  Function: Catalyzes the reversible conversion of beta-D-fructose 1,6-bisphosphate (FBP) into two triose phosphate and plays a key role in glycolysis and gluconeogenesis.

Sub-pathway: D-glyceraldehyde 3-phosphate from glycerone phosphate
Step 1 of 1: Triosephosphate isomerase A, gene tpi1a, UniProt Q1MTI4, EC 5.3.1.1, 4.2.3.3
  dihydroxyacetone phosphate = methylglyoxal + phosphate [RHEA:17937]
  D-glyceraldehyde 3-phosphate <=> dihydroxyacetone phosphate [RHEA:18585]
  Location: Cytoplasm
  Function: Triosephosphate isomerase is an extremely efficient metabolic enzyme that catalyzes the interconversion between dihydroxyacetone phosphate (DHAP) and D-glyceraldehyde-3-phosphate (G3P) in glycolysis and gluconeogenesis.
  Function: It is also responsible for the non-negligible production of methylglyoxal a reactive cytotoxic side-product that modifies and can alter proteins, DNA and lipids.
  Evidence for the pathway: by sequence model
Step 1 of 1: Triosephosphate isomerase B, gene tpi1b, UniProt Q90XG0, EC 5.3.1.1, 4.2.3.3
  dihydroxyacetone phosphate = methylglyoxal + phosphate [RHEA:17937]
  D-glyceraldehyde 3-phosphate <=> dihydroxyacetone phosphate [RHEA:18585]
  Location: Cytoplasm
  Function: Triosephosphate isomerase is an extremely efficient metabolic enzyme that catalyzes the interconversion between dihydroxyacetone phosphate (DHAP) and D-glyceraldehyde-3-phosphate (G3P) in glycolysis and gluconeogenesis.
  Function: It is also responsible for the non-negligible production of methylglyoxal a reactive cytotoxic side-product that modifies and can alter proteins, DNA and lipids.
  Evidence for the pathway: by sequence model

Sub-pathway: pyruvate from D-glyceraldehyde 3-phosphate
Step 1 of 5: Glyceraldehyde-3-phosphate dehydrogenase, gene gapdh, UniProt Q5XJ10, EC 1.2.1.12, 2.6.99.-
  D-glyceraldehyde 3-phosphate + phosphate + NAD(+) <=> (2R)-3-phospho-glyceroyl phosphate + NADH + H(+) [RHEA:10300]
  S-nitroso-L-cysteinyl-[GAPDH] + L-cysteinyl-[protein] => L-cysteinyl-[GAPDH] + S-nitroso-L-cysteinyl-[protein] [RHEA:66684]
  Location: Cytoplasm, cytosol. Cytoplasm, cytoskeleton. Nucleus
  Function: Catalyzes the conversion of D-glyceraldehyde 3-phosphate (G3P) into 3-phospho-D-glyceroyl phosphate in glycolysis and the reverse reaction in gluconeogenesis. Also shows nitrosylase activity, thereby playing a role in nuclear functions (By similarity). Participates in nuclear events including transcription, RNA transport, DNA replication and apoptosis. Nuclear functions are probably due to the nitrosylase activity that mediates cysteine S-nitrosylation of nuclear target proteins such as SIRT1, HDAC2 and PRKDC (By similarity).
  Evidence for the pathway: by similarity
Step 1 of 5: Glyceraldehyde-3-phosphate dehydrogenase 2, gene gapdh-2, UniProt Q5MJ86, EC 1.2.1.12
  D-glyceraldehyde 3-phosphate + phosphate + NAD(+) <=> (2R)-3-phospho-glyceroyl phosphate + NADH + H(+) [RHEA:10300]
  S-nitroso-L-cysteinyl-[GAPDH] + L-cysteinyl-[protein] => L-cysteinyl-[GAPDH] + S-nitroso-L-cysteinyl-[protein] [RHEA:66684]
  Location: Cytoplasm
  Evidence for the pathway: by similarity
Step 4 of 5: Enolase 4, gene eno4, UniProt Q08BC6, EC 4.2.1.11
  (2R)-2-phosphoglycerate <=> phosphoenolpyruvate + H2O [RHEA:10164]
  Function: Enolase that catalyzes the conversion of 2-phosphoglycerate to phosphoenolpyruvate in glycolysis and the reverse reaction in gluconeogenesis.
  Evidence for the pathway: by similarity
